Possible Homo sapiens genes, matched automatically to the figure's text: CSK, PTEN, SRC
Possible Mus musculus genes, matched automatically to the figure's text: Csk, Pten, Src

Caption: Our results showed that the region of Cx43 that comprises amino acids 266-283 (in red), located in one of the intrinsically disordered regions of Cx43CT, serves as a docking platform for the active form of c-Src (c-Src phosphorylated at tyrosine 416, shown in yellow), Csk and PTEN. The proximity of these proteins facilitates the phosphorylation of c-Src at tyrosine 527 (green) catalyzed by Csk and the removal of phosphate at tyrosine 416 (yellow) catalyzed by PTEN with the subsequent inhibition of c-Src activity. c-Src inhibition prevents PTEN degradation creating a positive feed-forward loop to guarantee the long-term regulation of this process. As a consequence of increased PTEN, Akt activity decreases. This signaling pathway contributes to a reduction in the oncogenic activity of these proteins in glioma cells.
Paper: Connexin43 recruits PTEN and Csk to inhibit c-Src activity in glioma cells and astrocytes. Ana González-Sánchez, et al. Oncotarget. 2016 Aug 2;7(31):49819-49833. PMC5226550, F7
Pathway figure: Connexin43 recruits PTEN and Csk to inhibit c-Src activity in glioma cells and astrocytes
